MNXR101969: Nicotinamide-nucleotide amidase

Reaction: nicotinate beta-D-ribonucleotide (MNXM1108016) + NH4(+) (MNXM729302) = beta-nicotinamide D-ribonucleotide (MNXM355) + H2O (WATER)
Mass and charge balanced.
EC numbers: 3.5.1.42 (nicotinamide-nucleotide amidase)

The same reaction in each source database:
- BiGG NMNDA (Nicotinamide-nucleotide amidase): Ammonium + Nicotinate D-ribonucleotide = H2O H2O + NMN C11H14N2O8P
- KEGG R02322 (nicotinamide-D-ribonucleotide amidohydrolase): Nicotinamide D-ribonucleotide + H2O <=> Nicotinate D-ribonucleotide + Ammonia
- MetaCyc NMNAMIDOHYDRO-RXN: beta-nicotinamide D-ribonucleotide + H2O => ammonium + beta-nicotinate D-ribonucleotide
- Rhea 12400: beta-nicotinamide D-ribonucleotide + H2O = nicotinate beta-D-ribonucleotide + NH4(+)
- ModelSEED rxn01669 (Nicotinamide-D-ribonucleotide amidohydrolase; NMN deamidase; R02322; nicotinamide mononucleotide amidohydrolase; nicotinamide mononucleotide deamidase; nicotinamide-D-ribonucleotide amidohydrolase; nicotinamide-nucleotide amidase): H2O + Nicotinamide ribonucleotide = NH3 + Nicotinate ribonucleotide
- ModelSEED rxn30040 (nicotinamide-nucleotide amidase; NMN deamidase; NMNDA; Nicotinamide-D-ribonucleotide amidohydrolase; nicotinamide mononucleotide amidohydrolase; nicotinamide mononucleotide deamidase; nicotinamide-D-ribonucleotide amidohydrolase): H2O + Nicotinamide ribonucleotide = NH3 + Nicotinate ribonucleotide
- VMH NMNDA: Water + NMN => Ammonium + Nicotinate D-ribonucleotide
- VMH r0527: Water + NMN => Ammonium + Nicotinate D-ribonucleotide
